Candidate Homo sapiens genes, from OCR of the figure and alias matching: GPT, GIP, SET

Caption: Integrated regulation of starch biosynthesis and multi-omics approaches for improving barley malting quality. (A) Starch biosynthesis in barley endosperm. Photosynthetically derived sucrose from leaves is translocated to the developing grain, where it enters the cytosolic sucrose-to-starch pathway. 1, sucrose synthase; 2, UDP-glucose pyrophosphorylase; 3, AGPase; 6, complexes including AGPase, starch synthase IIa (SSIIa), SSIII, starch branching enzyme IIb (SBEIIb), and SBEIIa; 7, glucose-6-phosphate dehydrogenase. (B) Regulatory elements and omics-driven dissection of starch metabolism. Genomics and transcriptomics identify regulatory genes and expression networks controlling carbohydrate metabolism, while proteomics resolves enzyme abundance, isoform specificity, and post-translational modifications. Genome editing tools such as CRISPR/Cas enable targeted manipulation of key regulators and biosynthetic enzymes, providing opportunities to fine-tune starch architecture. Collectively, these approaches link transcriptional regulation with starch quality traits, offering a systems-level framework for developing barley varieties with improved malting and brewing performance
Paper: Transcriptional networks shaping malting quality in barley: From grain development to brewing performance. Bahman Panahi, et al. Food Chem (Oxf). 2026 Jun;12(NA). PMC12807806, F3
Pathway figure: Integrated regulation of starch biosynthesis and multi-omics approaches for improving barley malting quality
